CCR5: pathway-derived functional interactions
Reactome functional interaction network. Organism: Homo sapiens.

CCR5 is acted on by [activation] GRK2.
CCR5 is acted on by [expression control] JUN, LEF1, POU2F1, POU2F2, RAD21, RELA, STAT1.
CCR5 is functionally linked, without direction, to [same complex, same reaction] CCL11, EDN1.
CCR5 is functionally linked, without direction, to [same complex, shared input] CCL4, CCL5, CD4, F2, FLJ00404, GNAI1, GNAI2, GNAI3, GNAT3, GNB1, GNG2, PPIA.
CCR5 is functionally linked, without direction, to [same complex] GNAQ, GNAS, GNGT1.
CCR5 is inhibited by (-) [inhibition] GPSM1, GPSM3.